MNXR151486: reaction in the MetaNetX namespace

Reaction: glycine (MNXM29) + L-tyrosine (MNXM76) = Gly-Tyr (MNXM740894) + H2O (WATER)
Mass and charge balanced.
Compounds:
- glycine (MNXM29; chebi:57305), C2H5NO2, charge 0, SMILES [NH3+]CC(=O)[O-]
- L-tyrosine (MNXM76; chebi:58315), C9H11NO3, charge 0, SMILES [NH3+][C@@H](CC1=CC=C(O)C=C1)C(=O)[O-]
- Gly-Tyr (MNXM740894; chebi:73517), C11H14N2O4, charge 0, SMILES NCC(=O)N[C@@H](CC1=CC=C(O)C=C1)C(=O)O
- H2O (WATER; mnx:WATER), H2O, charge 0, SMILES [H]O[H]
EC numbers: 3.4.13

The same reaction in each source database:
- SABIO-RK 10580: H2O + Gly-Tyr = Glycine + Tyrosine
- VMH GLYTYR1c: Water + Glycyl-L-tyrosine => L-tyrosine + Glycine
